EC 3.3.2.10: soluble epoxide hydrolase (BRENDA) (part 17 of 26)

IC50 (continued):
- 0.0018 mM for (4-fluorophenyl)(3-phenyloxiran-2-yl)methanone (IC50 is 0.0018 mM); Mus musculus [Morisseau 1998]
- 0.0018 mM for 2,3-epoxy-1-(4-fluorophenyl)-3-phenyl-propan-1-one (IC50: 0.0018 mM); Mus musculus [Morisseau 2000]
- 0.0018 mM for [3-(4-nitrophenyl)oxiran-2-yl](phenyl)methanone (IC50 is 0.0018 mM); Mus musculus [Morisseau 1998]
- 0.0019 mM for 2,3-epoxy-3-(4-ethylphenyl)-1-phenyl-propan-1-one (IC50: 0.0019 mM); Mus musculus [Morisseau 2000]
- 0.0019 mM for [3-(4-methylphenyl)oxiran-2-yl](phenyl)methanone (IC50 is 0.0019 mM); Mus musculus [Morisseau 1998]
- 0.001923 mM for 1-[3-[(cyclohexylcarbamoyl)amino]benzyl]-1H-pyrrole-2-carboxylic acid (in 25 mM Bis-Tris-HCl, pH 7.0, at 37°C); Homo sapiens [la Buscato 2012]
- 0.001992 mM for N-[(adamantan-1-yl)methyl]-N'-[2-(adamantan-1-yl)pentyl]urea (pH 7.4, 37°C); Homo sapiens [Burmistrov 2018]
- 0.002 mM for 2-hydroxy-N-[3-(3-morpholin-4-ylpropoxy)phenyl]-2-[(3S,5S)-tricyclo[3.3.1.13,7]dec-1-yl]acetamide (IC50 above 0.02 mM); Homo sapiens [Anandan 2009]
- 0.002 mM for N-[3-(3-morpholin-4-ylpropoxy)phenyl]-2-oxo-2-[(3S,5S)-tricyclo[3.3.1.13,7]dec-1-yl]acetamide (IC50 above 0.02 mM); Homo sapiens [Anandan 2009]
- 0.002 mM for N-phenyl-5-(trifluoromethyl)-1,3,4-oxadiazol-2-amine; Homo sapiens [Shen 2009c]
- 0.002006 mM for N1,N4-bis[(adamantan-1-yl)methyl]piperazine-1,4-dicarboxamide (pH 7.4, 37°C); Homo sapiens [Burmistrov 2018]
- 0.002009 mM for ethyl 1-[2-([[4-(trifluoromethoxy)phenyl]carbamoyl]amino)benzyl]-1H-pyrrole-2-carboxylate (in 25 mM Bis-Tris-HCl, pH 7.0, at 37°C); Homo sapiens [la Buscato 2012]
- 0.0021 mM for (3-[4-(allyloxy)phenyl]oxiran-2-yl)(phenyl)methanone (IC50 is 0.0021 mM); Mus musculus [Morisseau 1998]
- 0.0022 mM for 2,3-epoxy-3-(4-bromophenyl)-1-phenyl-propan-1-one (IC50: 0.0022 mM); Arabidopsis thaliana [Morisseau 2000]
- 0.0022 mM for ethyl 2-ethyl 3-[4-(N-((4-fluoro)benzyl)benzamide)]-propanoate (pH 7.0, 22°C); Homo sapiens [Bloecher 2016]
- 0.0022 mM for N-(4-chlorophenyl)-1-[(2,4-dimethylphenyl)sulfonyl]piperidine-4-carboxamide (pH and temperature not specified in the publication); Homo sapiens [Pecic 2013]
- 0.0023 mM for 1-[3-(4-nitrophenyl)oxiran-2-yl]ethanol (IC50 is 0.0023 mM); Mus musculus [Morisseau 1998]
- 0.0023 mM for 2-cyclohexa-1,5-dien-1-yl-3-(phenylsulfinyl)oxirane (IC50 is 0.0023 mM); Mus musculus [Morisseau 1998]
- 0.0023 mM for N-adamantyl-N'-cyclohexylurea (recombinant SPEH1); Strongylocentrotus purpuratus [Harris 2008]
- 0.0023 mM for N1-(adamant-2-yl)-N2-(4-chlorobenzyloxy)oxalamide (in 25 mM Bis-Tris/HCl, pH 7.0, at 30°C); Homo sapiens [Kim 2014]
- 0.002475 mM for N-(3,5-dimethyladamantan-1-yl)-N'-[4-([[(3,5-dimethyladamantan-1-yl)carbamoyl]amino]methyl)phenyl]urea (pH 7.4, 37°C); Homo sapiens [Burmistrov 2018]
- 0.0025 mM for 2,3-epoxy-1-(4-phenylphenyl)-3-phenyl-propan-1-one (IC50: 0.0025 mM); Solanum tuberosum [Morisseau 2000]
- 0.0025 mM for 2-phenyl-3-[4-(N-((2-trifluoromethyl)benzyl)benzamide)]-propionic acid (pH 7.0, 22°C); Homo sapiens [Bloecher 2016]
- 0.0025 mM for N-[4-(trifluoromethyl)phenyl]-1,2-benzothiazol-3-amine; Homo sapiens [Shen 2009c]
- 0.0028 mM for 2,3-epoxy-3-(4-methoxyphenyl)-1-phenyl-propan-1-one (IC50: 0.0028 mM); Arabidopsis thaliana [Morisseau 2000]
- 0.002894 mM for N-(3,5-dimethyladamantan-1-yl)-N'-1,3,5-triazatricyclo[3.3.1.13,7]decan-7-ylurea (pH 7.4, 37°C); Homo sapiens [Burmistrov 2018]
- 0.0029 mM for 2,3-epoxy-1,3-diphenyl-propan-1-one (IC50: 0.0029 mM); Mus musculus [Morisseau 2000]
- 0.0029 mM for 3-(hydroxymethyl)-N-(4-methylbenzyl)piperidine-1-carboxamide; Rattus norvegicus [Eldrup 2010]
- 0.0029 mM for phenyl(3-phenyloxiran-2-yl)methanone (IC50 is 0.0029 mM); Mus musculus [Morisseau 1998]
- 0.003 mM for 1-[[4-(trifluoromethoxy)phenyl]carbamoyl]piperidine-4-carboxylic acid; Rattus norvegicus [Eldrup 2010]
- 0.003 mM for 3-(hydroxymethyl)-N-(1-phenylethyl)piperidine-1-carboxamide; Rattus norvegicus [Eldrup 2010]
- 0.003 mM for 3-(hydroxymethyl)-N-(3-methylbenzyl)piperidine-1-carboxamide; Rattus norvegicus [Eldrup 2010]
- 0.003 mM for N-(2,2-diphenyl-ethyl)-nicotinamide; Homo sapiens, Rattus norvegicus [Eldrup 2009]
- 0.003 mM for N-[4-(trifluoromethoxy)phenyl]-1,4'-bipiperidine-1'-carboxamide; Rattus norvegicus [Eldrup 2010]
- 0.003 mM for N-benzyl-3-(hydroxymethyl)piperidine-1-carboxamide; Rattus norvegicus [Eldrup 2010]
- 0.003 mM for pyridine-3-sulfonic acid 3,3-(diphenylpropyl)-amide; Homo sapiens, Rattus norvegicus [Eldrup 2009]
- 0.0032 mM for N1-(adamant-2-yl)-N2-(benzyloxy)-N2-methyloxalamide (in 25 mM Bis-Tris/HCl, pH 7.0, at 30°C); Homo sapiens [Kim 2014]
- 0.003299 mM for N,N'-butane-1,4-diylbis[N'-[2-(adamantan-1-yl)pentyl]urea] (pH 7.4, 37°C); Homo sapiens [Burmistrov 2018]
- 0.0034 mM for 2,3-epoxy-1,3-diphenyl-propan-1-one (IC50: 0.0034 mM); Solanum tuberosum [Morisseau 2000]
- 0.0035 mM for (E)-phenyl(3-phenyloxiran-2-yl)methanone oxime (IC50 is 0.0035 mM); Mus musculus [Morisseau 1998]
- 0.0036 mM for N-[3-(3-morpholin-4-ylpropoxy)phenyl]-N'-[(3S,5S)-tricyclo[3.3.1.13,7]dec-1-yl]sulfamide; Homo sapiens [Anandan 2009]
- 0.0037 mM for [3-(4-nitrophenyl)oxiran-2-yl](phenyl)methanol (IC50 is 0.0037 mM); Mus musculus [Morisseau 1998]
- 0.0038 mM for ethyl 2-ethyl-3-[4-(N-((2-chloro)benzyl)benzamide)]-propanoate (pH 7.0, 22°C); Homo sapiens [Bloecher 2016]
- 0.004 mM for ethyl 2-ethyl-3-[4-(N-((2-bromo)benzyl)benzamide)]-propanoate (pH 7.0, 22°C); Homo sapiens [Bloecher 2016]
- 0.0043 mM for 2-(3,4-dihydroxy-5-methoxyphenyl)-5,7-dihydroxy-1-benzopyran-1-ium-3-yl beta-D-glucopyranoside (pH 7.0, 37°C); Homo sapiens [Kim 2018]
- 0.0044 mM for N1-(adamant-2-yl)-N2-(2-phenylethyloxy)oxalamide (in 25 mM Bis-Tris/HCl, pH 7.0, at 30°C); Homo sapiens [Kim 2014]
- 0.0047 mM for 2,3-epoxy-3-(4-fluorophenyl)-1-phenyl-propan-1-one (IC50: 0.0047 mM); Arabidopsis thaliana [Morisseau 2000]
- 0.0047 mM for 5-phenyl-N-[4-(trifluoromethyl)benzyl]-1,2-oxazol-3-amine; Homo sapiens [Shen 2009c]
- 0.0048 mM for 4-bromo-4'-methoxychalcone (IC50: 0.0048 mM); Arabidopsis thaliana [Morisseau 2000]
- 0.005 mM for 2-propyl-3-[4-(N-((2-trifluoromethyl)benzyl)benzamide)]-propionic acid (pH 7.0, 22°C); Homo sapiens [Bloecher 2016]
- 0.005 mM for [N-(2-(trifluoromethyl)benzyl)benzamide]-4-(1H-tetrazole) (pH 7.0, 22°C); Homo sapiens [Bloecher 2016]
- 0.005 mM for racemic 3-(4-nitrophenyl)glycidol (IC50 is 0.005 mM); Mus musculus [Dietze 1991]
- 0.0052 mM for N-[2-(trifluoromethoxy)phenyl]-1,2-benzoxazol-3-amine; Homo sapiens [Shen 2009c]
- 0.0054 mM for 2,3-epoxy-1-(4-methoxyphenyl)-3-phenyl-propan-1-one (IC50: 0.0054 mM); Arabidopsis thaliana [Morisseau 2000]
- 0.0055 mM for 2-[4-(N-((2-trifluoromethyl)benzyl )benzamide)]-cyclopropanecarboxylic acid (pH 7.0, 22°C); Homo sapiens [Bloecher 2016]
- 0.0056 mM for 2,3-epoxy-3-(4-ethylphenyl)-1-phenyl-propan-1-one (IC50: 0.0056 mM); Arabidopsis thaliana [Morisseau 2000]
- 0.00606 mM for (2E,4E)-5-(2H-1,3-benzodioxol-5-yl)-N-(2-methylpropyl)penta-2,4-dienamide (pH not specified in the publication, 37°C); Homo sapiens [Liu 2019]
- 0.0063 mM for 5-methyl-N-(2-phenylethyl)-4,5-dihydro-1,3-thiazol-2-amine (in 25 mM Bis-Tris HCl, pH 7.0, and 0.02% (v/v) Triton X-100, at 22°C); Homo sapiens [Amano 2014]
- 0.00632 mM for (2E,6E)-7-(2H-1,3-benzodioxol-5-yl)-N-(2-methylpropyl)hepta-2,6-dienamide (pH not specified in the publication, 37°C); Homo sapiens [Liu 2019]
- 0.0069 mM for 1-[(2,4-dimethylphenyl)sulfonyl]-N-[(1R,2S)-2-phenylcyclopropyl]piperidine-4-carboxamide (pH and temperature not specified in the publication); Homo sapiens [Pecic 2013]
- 0.0069 mM for aesculetin (pH 7, temperature not specified in the publication); Homo sapiens [Li 2020]
- 0.0072 mM for 2-ethyl-3-[4-(N-((4-trifluoromethyl)benzyl)benzamide)]-propionic acid (pH 7.0, 22°C); Homo sapiens [Bloecher 2016]
- 0.0074 mM for 1-(1-cyclopropylethyl)-3-phenylurea (in 25 mM Bis-Tris HCl, pH 7.0, and 0.02% (v/v) Triton X-100, at 22°C); Homo sapiens [Amano 2014]
- 0.0077 mM for moracin M 3'-O-beta-glucopyranoside (pH 7, temperature not specified in the publication); Homo sapiens [Li 2020]
- 0.00783 mM for (2E)-5-(2H-1,3-benzodioxol-5-yl)-N-(2-methylpropyl)pent-2-enamide (pH not specified in the publication, 37°C); Homo sapiens [Liu 2019]
- 0.008 mM for 2-methyl 3-[4-(N-((2-Trifluoromethyl)benzyl)benzamide)]-propionic acid (pH 7.0, 22°C); Homo sapiens [Bloecher 2016]
- 0.0084 mM for 4-(4-methyl-4H-1,2,4-triazol-3-yl)-N-(2-phenylcyclopropyl)piperidine-1-carboxamide; Homo sapiens [Shen 2009d]
- 0.0085 mM for ethyl 2-ethyl-3-[4-(N-benzylbenzamide)]propanoate (pH 7.0, 22°C); Homo sapiens [Bloecher 2016]
- 0.009 mM for 2-(2-fluorophenyl)-N-[(5-methylthiophen-2-yl)methyl]ethan-1-amine (37°C, pH 7.0); Homo sapiens [Amano 2015]
- 0.009 mM for 3-[4-(N-((2-trifluoromethyl)benzyl)benzamide)]propionic acid (pH 7.0, 22°C); Homo sapiens [Bloecher 2016]
- 0.0098 mM for 1-cyclohexyl-3-ethyl urea (pH 7.0, 23°C); Homo sapiens [Wolf 2006]
- 0.0099 mM for moracin M (pH 7, temperature not specified in the publication); Homo sapiens [Li 2020]
- 0.01 mM for 5-benzyl-N-phenyl-1,3,4-oxadiazol-2-amine (above); Homo sapiens [Shen 2009c]
- 0.01 mM for 5-phenyl-N-[4-(trifluoromethyl)phenyl]-1,2-oxazol-3-amine (above); Homo sapiens [Shen 2009c]
- 0.01 mM for 6-phenyl-N-[3-(trifluoromethyl)benzyl]pyrimidin-4-amine (above); Homo sapiens [Shen 2009c]
- 0.01 mM for 7-(trifluoromethyl)-N-[5-(trifluoromethyl)pyridin-2-yl]-1,2-benzoxazol-3-amine (above); Homo sapiens [Shen 2009c]
- 0.01 mM for N,5-dibenzyl-1,3,4-oxadiazol-2-amine (above); Homo sapiens [Shen 2009c]
- 0.01 mM for N-(benzyloxy)-2-(adamant-2-ylamino)acetamide (IC50 above 0.01 mM, in 25 mM Bis-Tris/HCl, pH 7.0, at 30°C); Homo sapiens [Kim 2014]
- 0.01 mM for N-[4-(trifluoromethyl)phenyl]-1H-indazol-3-amine (above); Homo sapiens [Shen 2009c]
- 0.01 mM for N-benzyl-1,3-benzothiazol-2-amine (above); Homo sapiens [Shen 2009c]
- 0.01 mM for N-benzyl-1,3-benzoxazol-2-amine (above); Homo sapiens [Shen 2009c]
- 0.01 mM for N-benzyl-4-phenylpyridin-2-amine (above); Homo sapiens [Shen 2009c]
- 0.01 mM for N-benzyl-5-phenyl-1,3,4-oxadiazol-2-amine (above); Homo sapiens [Shen 2009c]
- 0.01 mM for N-benzyl-5-phenylpyrazin-2-amine (above); Homo sapiens [Shen 2009c]
- 0.01 mM for N-benzyl-5-phenylpyridin-2-amine (above); Homo sapiens [Shen 2009c]
- 0.01 mM for N-benzylquinoxalin-2-amine (above); Homo sapiens [Shen 2009c]
- 0.01 mM for N1-(adamant-1-yl)-N2-(benzyloxy)oxalamide (IC50 above 0.01 mM, in 25 mM Bis-Tris/HCl, pH 7.0, at 30°C); Homo sapiens [Kim 2014]
- 0.01 mM for N1-(adamant-2-yl)-N2-(4-nitrobenzyloxy)oxalamide (IC50 above 0.01 mM, in 25 mM Bis-Tris/HCl, pH 7.0, at 30°C); Homo sapiens [Kim 2014]
- 0.01 mM for N1-(adamant-2-yl)-N2-(phenyloxy)oxalamide (IC50 above 0.01 mM, in 25 mM Bis-Tris/HCl, pH 7.0, at 30°C); Homo sapiens [Kim 2014]
- 0.01 mM for N1-(adamant-2-yl)-N2-(tetrahydro-2H-pyran-2-yloxy)oxalamide (IC50 above 0.01 mM, in 25 mM Bis-Tris/HCl, pH 7.0, at 30°C); Homo sapiens [Kim 2014]
- 0.01 mM for N1-(adamant-2-yl)-N2-methyl-N2-(methyloxy)oxalamide (IC50 above 0.01 mM, in 25 mM Bis-Tris/HCl, pH 7.0, at 30°C); Homo sapiens [Kim 2014]
- 0.01 mM for N1-(benzyloxy)-N2-(3-phenylpropyl)oxalamide (IC50 above 0.01 mM, in 25 mM Bis-Tris/HCl, pH 7.0, at 30°C); Homo sapiens [Kim 2014]
- 0.0102 mM for 2-(3,4-dihydroxyphenyl)-5,7-dihydroxy-1-benzopyran-1-ium (pH 7.0, 37°C); Homo sapiens [Kim 2018]
- 0.011 mM for 2,3-epoxy-3-(4-nitrophenyl)-1-phenyl-propan-1-one (IC50: 0.011 mM); Arabidopsis thaliana [Morisseau 2000]
- 0.0112 mM for 5,7-dihydroxy-2-(3,4,5-trihydroxyphenyl)-1-benzopyran-1-ium-3-yl beta-D-galactopyranoside (pH 7.0, 37°C); Homo sapiens [Kim 2018]
- 0.011376 mM for N-(3,5-dimethyladamantan-1-yl)-N'-(3,5,7-trimethyladamantan-1-yl)urea (pH 7.4, 37°C); Mus musculus [Burmistrov 2018]
- 0.012 mM for (2S,3S)-1-acetoxy-2,3-epoxy-3-(4-nitrophenyl)propane (IC50 is 0.012 mM, preincubation of enzyme with inhibitor decreases the inhibitory effect); Mus musculus [Dietze 1991]
- 0.012 mM for (2S,3S)-1-ethoxy-2,3-epoxy-3-(4-nitrophenyl)propane (IC50 is 0.012 mM, preincubation of enzyme with inhibitor decreases the inhibitory effect); Mus musculus [Dietze 1991]
- 0.012 mM for 2-ethyl-3-[4-(N-((4-phenoxy)benzyl)benzamide)]propionic acid (pH 7.0, 22°C); Homo sapiens [Bloecher 2016]
- 0.012 mM for 3,3-dimethylglycidyl 4-nitrobenzoate (IC50 for the S-enantiomer is 0.012 mM, 23% inhibition at 5 mM of the R-enantiomer); Mus musculus [Dietze 1993b]
- 0.012 mM for racemic 3,4-epoxy-4-(4-nitrophenyl)-1-butanol (IC50 is 0.012 mM); Mus musculus [Dietze 1991]
- 0.0126 mM for phenyl(3-phenyloxiran-2-yl)methanol (IC50 is 0.0126 mM); Mus musculus [Morisseau 1998]
- 0.013 mM for 2,3-epoxy-1-(4-bromophenyl)-3-phenyl-propan-1-one (IC50: 0.013 mM); Arabidopsis thaliana [Morisseau 2000]
- 0.013 mM for trans-3-(4-nitrophenyl)glycidol (IC50 for the S-enantiomer is 0.013 mM); Mus musculus [Dietze 1993b]
- 0.014 mM for 2-ethyl-3-[4-(N-((4-trifluoromethoxy)benzyl)benzamide)]-propionic acid (pH 7.0, 22°C); Homo sapiens [Bloecher 2016]
- 0.0146 mM for 2-(3,4-dihydroxyphenyl)-5,7-dihydroxy-1-benzopyran-1-ium-3-yl beta-D-glucopyranoside (pH 7.0, 37°C); Homo sapiens [Kim 2018]
- 0.015 mM for 2-cyclopentyl-N-(1,3-thiazol-2-yl)acetamide (in 25 mM Bis-Tris HCl, pH 7.0, and 0.02% (v/v) Triton X-100, at 22°C); Homo sapiens [Amano 2014]
- 0.015 mM for N-[3-(3-morpholin-4-ylpropoxy)phenyl]-4-(trifluoromethyl)benzenesulfonamide; Homo sapiens [Anandan 2009]
- 0.0159 mM for scopolin (pH 7, temperature not specified in the publication); Homo sapiens [Li 2020]
- 0.016 mM for 12-sulfonoxy-trans-9-octadecenoic acid (IC50 is 0.016 mM); Homo sapiens [Tran 2005]
- 0.016 mM for 2,3-epoxy-1-(4-nitroxyphenyl)-3-phenyl-propan-1-one (IC50: 0.016 mM); Arabidopsis thaliana [Morisseau 2000]
- 0.0168 mM for N,N'-(butane-1,4-diyl)bis[4-(adamantan-2-yl)piperazine-1-carboxamide] (pH 7.4, 37°C); Homo sapiens [Burmistrov 2018]
- 0.018 mM for [3-(4-fluorophenyl)oxiran-2-yl](phenyl)methanol (IC50 is 0.018 mM); Homo sapiens [Morisseau 1998]
- 0.0187 mM for 1-[3-(4-nitrophenyl)oxiran-2-yl]ethanol (IC50 is 0.0187 mM); Homo sapiens [Morisseau 1998]
- 0.019 mM for 2,3-epoxy-1-(4-nitroxyphenyl)-3-phenyl-propan-1-one (IC50: 0.019 mM); Solanum tuberosum [Morisseau 2000]
- 0.02082 mM for 2-methoxy-4-[7-methoxy-3-methyl-5-[(1E)-prop-1-en-1-yl]-1-benzofuran-2-yl]phenol (pH not specified in the publication, 37°C); Homo sapiens [Liu 2019]
- 0.021 mM for octadecan-9-yl sulfate (IC50 is 0.021 mM); Homo sapiens [Tran 2005]
- 0.022 mM for 2,3-epoxy-1-(4-fluorophenyl)-3-phenyl-propan-1-one (IC50: 0.022 mM); Arabidopsis thaliana [Morisseau 2000]
- 0.022 mM for phenyl(3-phenyloxiran-2-yl)methanol (IC50 is 0.022 mM); Homo sapiens [Morisseau 1998]
- 0.023 mM for 2,3-epoxy-1,3-diphenyl-propan-1-one (IC50: 0.023 mM); Arabidopsis thaliana [Morisseau 2000]
- 0.024 mM for (2R,3R)-1-benzyloxy-2,3-epoxy-3-(4-nitrophenyl)propane (IC50 is 0.024 mM); Mus musculus [Dietze 1991]
- 0.0253 mM for 5,7-dihydroxy-2-(3,4,5-trihydroxyphenyl)-1-benzopyran-1-ium-3-yl beta-D-glucopyranoside (pH 7.0, 37°C); Homo sapiens [Kim 2018]
- 0.026 mM for 4-fluorochalcone oxide (IC50 is 0.026 mM); Mus musculus [Dietze 1991]
- 0.02616 mM for (2R,3R,3aS)-2-(4-hydroperoxy-3-methoxyphenyl)-3a-methoxy-3-methyl-5-(prop-2-en-1-yl)-3,3a-dihydro-1-benzofuran-6(2H)-one (pH not specified in the publication, 37°C); Homo sapiens [Liu 2019]
- 0.028 mM for 10-(sulfooxy)octadecanoic acid (IC50 is 0.028 mM); Homo sapiens [Tran 2005]
- 0.028 mM for [3-(4-nitrophenyl)oxiran-2-yl](phenyl)methanol (IC50 is 0.028 mM); Homo sapiens [Morisseau 1998]
- 0.029 mM for 6-amino-1-methyl-5-(piperidin-1-yl)pyrimidine-2,4(1H,3H)-dione (in 25 mM Bis-Tris HCl, pH 7.0, and 0.02% (v/v) Triton X-100, at 22°C); Homo sapiens [Amano 2014]
- 0.029 mM for racemic 2,3-epoxy-1,3-diphenyl-1-propanol (IC50 is 0.029 mM); Mus musculus [Dietze 1991]
- 0.03 mM for 1-[(2,4-dimethylphenyl)sulfonyl]-N-(6-methoxy-1,3-benzodioxol-5-yl)piperidine-4-carboxamide (pH and temperature not specified in the publication); Homo sapiens [Pecic 2013]
- 0.03 mM for 2,3-epoxy-1-(4-ethylphenyl)-3-phenyl-propan-1-one (IC50: 0.03 mM); Arabidopsis thaliana [Morisseau 2000]
- 0.032 mM for racemic 2,3-epoxy-3-(4-fluorophenyl)-1-phenyl-1-propanol (IC50 is 0.032 mM); Mus musculus [Dietze 1991]
- 0.03389 mM for 5,6-dihydroxy-4-oxo-2-phenyl-4H-1-benzopyran-7-yl D-threo-hexopyranosiduronic acid (pH not specified in the publication, 37°C); Homo sapiens [Liu 2019]
- 0.03391 mM for 5,7-dihydroxy-2-(2-hydroxy-6-methoxyphenyl)-4H-1-benzopyran-4-one (pH not specified in the publication, 37°C); Homo sapiens [Liu 2019]
- 0.034 mM for 2-cyclohexa-1,5-dien-1-yl-3-[methoxy(phenyl)methyl]oxirane (IC50 is 0.034 mM); Homo sapiens [Morisseau 1998]
- 0.035 mM for (E)-[3-(2-naphthyl)oxiran-2-yl](phenyl)methanone oxime (IC50 is 0.035 mM); Homo sapiens [Morisseau 1998]
- 0.035 mM for N,N'-hexane-1,6-diylbis[N'-[2-(adamantan-1-yl)pentyl]urea] (pH 7.4, 37°C); Homo sapiens [Burmistrov 2018]
- 0.03764 mM for (1S,6S,9R)-1-(4-hydroxy-3-methoxyphenyl)-6-methoxy-9-methyl-4-(prop-2-en-1-yl)-7-oxabicyclo[4.2.1]non-4-ene-3,8-dione (pH not specified in the publication, 37°C); Homo sapiens [Liu 2019]
- 0.039 mM for (2S,3S)-1-benzyloxy-2,3-epoxy-3-(4-nitrophenyl)propane (IC50 is 0.039 mM); Mus musculus [Dietze 1991]
- 0.04 mM for dodecyl phosphonic acid (IC50 is 0.040 mM); Homo sapiens [Tran 2005]
- 0.042 mM for (E)-[3-(2-naphthyl)oxiran-2-yl](phenyl)methanone oxime (IC50 is 0.042 mM); Mus musculus [Morisseau 1998]
- 0.04482 mM for 5,7-dihydroxy-6-methoxy-2-phenyl-4H-1-benzopyran-4-one (pH not specified in the publication, 37°C); Homo sapiens [Liu 2019]
- 0.049 mM for 6-(trifluoromethyl)-1,3-benzothiazol-2-amine (in 25 mM Bis-Tris HCl, pH 7.0, and 0.02% (v/v) Triton X-100, at 22°C); Homo sapiens [Amano 2014]
- 0.05 mM for N,N'-dicyclohexylurea (more than the value, recombinant SPEH1); Strongylocentrotus purpuratus [Harris 2008]
- 0.05 mM for N-cyclohexyl-N'-ethylurea (crude extract from gonads); Strongylocentrotus purpuratus [Harris 2008]
- 0.05 mM for N-cyclohexyl-N'-ethylurea (more than the value, recombinant SPEH1); Strongylocentrotus purpuratus [Harris 2008]
- 0.05 mM for sodium dodecyl sulfonate (IC50 is 0.05 mM); Homo sapiens [Tran 2005]
- 0.052 mM for 1-[4-(trifluoromethyl)pyridin-2-yl]-1H-pyrazol-4-ol (37°C, pH 7.0); Homo sapiens [Amano 2015]
- 0.055 mM for Chalcone oxide (IC50 is 0.055 mM); Mus musculus [Dietze 1991]
- 0.05661 mM for (2S,3R,3aR)-2-(4-hydroperoxy-3-methoxyphenyl)-3a-methoxy-3-methyl-5-(prop-2-en-1-yl)-3,3a-dihydro-1-benzofuran-6(2H)-one (pH not specified in the publication, 37°C); Homo sapiens [Liu 2019]
- 0.061 mM for 4-benzyl-3,4-dihydroquinoxalin-2(1H)-one (in 25 mM Bis-Tris HCl, pH 7.0, and 0.02% (v/v) Triton X-100, at 22°C); Homo sapiens [Amano 2014]
- 0.069 mM for (2R,3R)-1-acetoxy-2,3-epoxy-3-(4-nitrophenyl)propane (IC50 is 0.069 mM); Mus musculus [Dietze 1991]
- 0.069 mM for (2R,3R)-1-ethoxy-2,3-epoxy-3-(4-nitrophenyl)propane (IC50 is 0.069 mM); Mus musculus [Dietze 1991]
- 0.07 mM for 2-(2-naphthyl)-3-(phenylsulfinyl)oxirane (IC50 is 0.070 mM); Homo sapiens [Morisseau 1998]
- 0.07 mM for 5-(4-bromobenzyl)-1,3-thiazol-2-amine (in 25 mM Bis-Tris HCl, pH 7.0, and 0.02% (v/v) Triton X-100, at 22°C); Homo sapiens [Amano 2014]
- 0.072 mM for [3-(4-fluorophenyl)oxiran-2-yl](phenyl)methanol (IC50 is 0.072 mM); Mus musculus [Morisseau 1998]
- 0.073 mM for 2-(2-naphthyl)-3-(phenylsulfinyl)oxirane (IC50 is 0.073 mM); Mus musculus [Morisseau 1998]
- 0.073 mM for 4-[(3-phenyloxiran-2-yl)carbonyl]benzoic acid (IC50 is 0.073 mM); Mus musculus [Morisseau 1998]
- 0.073 mM for alpha-hydroxyfarnesyl phosphonic acid (IC50 is 0.073 mM); Homo sapiens [Tran 2005]
- 0.07619 mM for (2S)-5,7-dihydroxy-6-methoxy-2-phenyl-2,3-dihydro-4H-1-benzopyran-4-one (pH not specified in the publication, 37°C); Homo sapiens [Liu 2019]
- 0.08008 mM for 5,7-dihydroxy-2-(2-hydroxy-6-methoxyphenyl)-4H-1-benzopyran-4-one (pH not specified in the publication, 37°C); Homo sapiens [Liu 2019]
- 0.09 mM for 9-hydroxy-10-(sulfooxy)octadecanoic acid (IC50 is 0.09 mM); Homo sapiens [Tran 2005]
- 0.09 mM for taurocholic acid (IC50 is 0.09 mM); Homo sapiens [Tran 2005]
- 0.091 mM for (4-bromo-3-cyclopropyl-1H-pyrazol-1-yl)acetic acid (37°C, pH 7.0); Homo sapiens [Amano 2015]
- 0.092 mM for dioctyl phenyl phosphonate (IC50 is 0.092 mM); Homo sapiens [Tran 2005]
- 0.09368 mM for (2E,4E)-N-(2-methylpropyl)deca-2,4-dienamide (pH not specified in the publication, 37°C); Homo sapiens [Liu 2019]
- 0.1 mM for (1R,2R,4R,5S,6R,7S)-4-[(benzyloxy)methyl]-3,8-dioxatricyclo[5.1.0.02,4]octane-5,6-diyl diacetate (above, pH not specified in the publication, 37°C); Homo sapiens [Liu 2019]
- 0.1 mM for (2E)-4-[(2-methylpropyl)amino]-4-oxobut-2-enoic acid (pH not specified in the publication, 37°C); Homo sapiens [Liu 2019]
- 0.1 mM for (2R,3R)-2-(2,6-dihydroxyphenyl)-3,5,7-trihydroxy-2,3-dihydro-4H-1-benzopyran-4-one (above, pH not specified in the publication, 37°C); Homo sapiens [Liu 2019]
- 0.1 mM for (2R,3R,4S,5S)-2,5-bis(3,4-dimethoxyphenyl)-3,4-dimethyloxolane (above, pH not specified in the publication, 37°C); Homo sapiens [Liu 2019]
- 0.1 mM for (2R,3S,4S,5S)-2,5-bis(3,4-dimethoxyphenyl)-3,4-dimethyloxolane (above, pH not specified in the publication, 37°C); Homo sapiens [Liu 2019]
- 0.1 mM for 12-sulfonoxy-cis-9-octadecenoic acid (IC50 is above 0.1 mM); Homo sapiens [Tran 2005]
- 0.1 mM for 2-(2,6-dihydroxyphenyl)-3,5,7-trihydroxy-4H-1-benzopyran-4-one (above, pH not specified in the publication, 37°C); Homo sapiens [Liu 2019]
- 0.1 mM for 4-hydroxy-3,5-dimethoxybenzaldehyde (above, pH not specified in the publication, 37°C); Homo sapiens [Liu 2019]
- 0.1 mM for 4-hydroxy-3-methoxybenzaldehyde (above, pH not specified in the publication, 37°C); Homo sapiens [Liu 2019]
- 0.1 mM for 4-nitrophenyl sulfate (IC50 is above 0.1 mM); Homo sapiens [Tran 2005]
- 0.1 mM for 5,6,7-trihydroxy-2-phenyl-4H-1-benzopyran-4-one (above, pH not specified in the publication, 37°C); Homo sapiens [Liu 2019]
- 0.1 mM for 5,6,7-trihydroxy-8-methoxy-2-phenyl-4H-1-benzopyran-4-one (above, pH not specified in the publication, 37°C); Homo sapiens [Liu 2019]
- 0.1 mM for 5,7,8-trihydroxy-2-phenyl-4H-1-benzopyran-4-one (above, pH not specified in the publication, 37°C); Homo sapiens [Liu 2019]
- 0.1 mM for 5,7-dihydroxy-2-(2-hydroxyphenyl)-4H-1-benzopyran-4-one (above, pH not specified in the publication, 37°C); Homo sapiens [Liu 2019]
- 0.1 mM for 5,7-dihydroxy-2-(2-hydroxyphenyl)-6-methoxy-4H-1-benzopyran-4-one (above, pH not specified in the publication, 37°C); Homo sapiens [Liu 2019]
- 0.1 mM for 5,7-dihydroxy-2-phenyl-4H-1-benzopyran-4-one (above, pH not specified in the publication, 37°C); Homo sapiens [Liu 2019]
- 0.1 mM for 5,7-dihydroxy-8-methoxy-2-phenyl-4H-1-benzopyran-4-one (above, pH not specified in the publication, 37°C); Homo sapiens [Liu 2019]
- 0.1 mM for 5-hydroxy-2-(2-hydroxy-6-methoxyphenyl)-6,7,8-trimethoxy-4H-1-benzopyran-4-one (above, pH not specified in the publication, 37°C); Homo sapiens [Liu 2019]
- 0.1 mM for 5-hydroxy-2-(4-hydroxy-3-methoxyphenyl)-7-methoxy-4H-1-benzopyran-4-one (pH not specified in the publication, 37°C); Homo sapiens [Liu 2019]
- 0.1 mM for alpha-sulfostearic acid (IC50 is above 0.1 mM); Homo sapiens [Tran 2005]
- 0.1 mM for D-galactose 6-sulfate (IC50 is above 0.1 mM); Homo sapiens [Tran 2005]
- 0.1 mM for dibenzyl phosphonate (IC50 is above 0.1 mM); Homo sapiens [Tran 2005]
- 0.1 mM for diethyl 2,2,2-trifluoro-1-hydroxyethyl phosphonate (IC50 is above 0.1 mM); Homo sapiens [Tran 2005]
- 0.1 mM for diethyl 4-methylbenzyl phosphonate (IC50 is above 0.1 mM); Homo sapiens [Tran 2005]
- 0.1 mM for diethyl allyl phosphonate (IC50 is above 0.1 mM); Homo sapiens [Tran 2005]
- 0.1 mM for diethyl benzoylphosphonate (IC50 is above 0.1 mM); Homo sapiens [Tran 2005]
- 0.1 mM for diethyl cyclopropyl methylphosphonate (IC50 is above 0.1 mM); Homo sapiens [Tran 2005]
- 0.1 mM for diethyl ethylthiomethyl phosphonate (IC50 is above 0.1 mM); Homo sapiens [Tran 2005]
- 0.1 mM for diethyl trans-cinnamyl phosphonate (IC50 is above 0.1 mM); Homo sapiens [Tran 2005]
- 0.1 mM for diethyl vinylphosphonate (IC50 is above 0.1 mM); Homo sapiens [Tran 2005]
- 0.1 mM for dimethyl 2-oxoheptyl phosphonate (IC50 is above 0.1 mM); Homo sapiens [Tran 2005]
- 0.1 mM for Estrone 3-sulfate (IC50 is above 0.1 mM); Homo sapiens [Tran 2005]
- 0.1 mM for L-ascorbic acid 2-sulfate (IC50 is above 0.1 mM); Homo sapiens [Tran 2005]
- 0.1 mM for N,N'-octane-1,8-diylbis[N'-[2-(adamantan-1-yl)pentyl]urea] (pH 7.4, 37°C); Homo sapiens [Burmistrov 2018]
- 0.1 mM for N-acetyl-D-galactosamine 4-sulfate (IC50 is above 0.1 mM); Homo sapiens [Tran 2005]
- 0.1 mM for Sodium dodecyl sulfate (IC50 is above 0.1 mM); Homo sapiens [Tran 2005]
- 0.1 mM for taurolithocholic acid 3-sulfate (IC50 is above 0.1 mM); Homo sapiens [Tran 2005]
- 0.1 mM for tetraisopropyl methylenediphosphonate (IC50 is above 0.1 mM); Homo sapiens [Tran 2005]
- 0.1 mM for trans-3-(4-nitrophenyl)glycidyl benzoate (IC50 for the R-enantiomer 0.10 mM); Mus musculus [Dietze 1993b]
- 0.103 mM for 2-cyclohexa-1,5-dien-1-yl-3-[methoxy(phenyl)methyl]oxirane (IC50 is 0.103 mM); Mus musculus [Morisseau 1998]
- 0.103 mM for 4-([3-(4-fluorophenyl)oxiran-2-yl]carbonyl)benzoic acid (IC50 is 0.103 mM); Mus musculus [Morisseau 1998]
- 0.113 mM for 4-([3-(4-fluorophenyl)oxiran-2-yl]carbonyl)benzoic acid (IC50 is 0.113 mM); Homo sapiens [Morisseau 1998]
- 0.12 mM for trans-3-(4-bromophenyl)glycidol (IC50 for the S-enantiomer is 0.12 mM); Mus musculus [Dietze 1993b]
- 0.127 mM for 2-(1-methyl-1H-pyrazol-4-yl)-1H-benzimidazole (in 25 mM Bis-Tris HCl, pH 7.0, and 0.02% (v/v) Triton X-100, at 22°C); Homo sapiens [Amano 2014]
- 0.14 mM for glycidyl 4-nitrobenzoate (IC50 for the S-enantiomer is 0.14 mM); Mus musculus [Dietze 1993b]
- 0.144 mM for 4-[(3-phenyloxiran-2-yl)carbonyl]benzoic acid (IC50 is 0.144 mM); Homo sapiens [Morisseau 1998]
- 0.15 mM for 3-[4-(benzyloxy)phenyl]propan-1-ol (37°C, pH 7.0); Homo sapiens [Amano 2015]
- 0.163 mM for 1-[3-(4-nitrophenyl)oxiran-2-yl]ethanone (IC50 is 0.163 mM); Mus musculus [Morisseau 1998]
- 0.171 mM for N-[2-(morpholin-4-yl)phenyl]thiophene-3-carboxamide (in 25 mM Bis-Tris HCl, pH 7.0, and 0.02% (v/v) Triton X-100, at 22°C); Homo sapiens [Amano 2014]
- 0.195 mM for 3-(2-amino-1,3-thiazol-4-yl)-5-methyl-1-(tetrahydrofuran-2-ylmethyl)-1H-pyrrol-2-ol (in 25 mM Bis-Tris HCl, pH 7.0, and 0.02% (v/v) Triton X-100, at 22°C); Homo sapiens [Amano 2014]
- 0.229 mM for trans-3-(4-nitrophenyl)glycidyl benzoate (IC50 for the S-enantiomer is 0.229 mM); Mus musculus [Dietze 1993b]
- 0.232 mM for trans-3-(4-nitrophenyl)glycidyl acetate (IC50 for the S-enantiomer is 0.232 mM); Mus musculus [Dietze 1993b]
- 0.269 mM for 1-[3-(4-nitrophenyl)oxiran-2-yl]ethanone (IC50 is 0.269 mM); Homo sapiens [Morisseau 1998]
- 0.39 mM for trans-3-(4-nitrophenyl)glycidyl acetate (IC50 for the R-enantiomer 0.39 mM); Mus musculus [Dietze 1993b]
- 0.5 mM for 4-(3-benzoyloxiran-2-yl)benzoic acid (IC50 is above 0.5 mM); Mus musculus, Homo sapiens [Morisseau 1998]
- 0.5 mM for 4-[3-(4-fluorobenzoyl)oxiran-2-yl]benzoic acid (IC50 is above 0.5 mM); Mus musculus, Homo sapiens [Morisseau 1998]
- 0.514 mM for glycidyl 4-nitrobenzoate (IC50 for the R-enantiomer 0.514 mM); Mus musculus [Dietze 1993b]
- 0.58 mM for N-(1-tert-butoxyethenyl)-1,2,3,4-tetrahydroquinolin-3-amine (37°C, pH 7.0); Homo sapiens [Amano 2015]
- 0.717 mM for 2-methylglycidyl 4-nitrobenzoate (IC50 for the S-enantiomer is 0.717 mM, the R-enantiomer shows 25% inhibition at 0.2 mM); Mus musculus [Dietze 1993b]
- 0.77 mM for trans-3-(4-bromophenyl)glycidol (IC50 for the R-enantiomer 0.77 mM); Mus musculus [Dietze 1993b]
- 0.8 mM for N-[(1-methyl-1H-pyrazol-3-yl)methyl]-2-phenylethan-1-amine (37°C, pH 7.0); Homo sapiens [Amano 2015]
- 1.1 mM for (1R,2R)-1,2-epoxy-1-phenyl-1-propane (weak inhibition, IC50 is 1.1 mM); Mus musculus [Dietze 1991]
- 1.2 mM for (2R,3R)-2,3-epoxy-3-(4-nitrophenyl)glycidol (IC50 is 1.2 mM, the S-enantiomer is a 750fold better inhibitor compared to the R-isomer); Mus musculus [Dietze 1991]
- 1.2 mM for 1-[3-(trifluoromethyl)pyridin-2-yl]piperazine (37°C, pH 7.0); Homo sapiens [Amano 2015]
- 1.52 mM for trans-2-methyl-3-phenylglycidol (IC50 for the S-enantiomer is 1.52 mM); Mus musculus [Dietze 1993b]
- 2 mM for trans-2-methyl-3-phenylglycidol (IC50 for the R-enantiomer 2.0 mM); Mus musculus [Dietze 1993b]
- 2.2 mM for N-methyl-1-[3-(pyridin-3-yl)phenyl]methanamine (37°C, pH 7.0); Homo sapiens [Amano 2015]
- 2.2 mM for trans-(2S,3S)-3-phenylglycidol (IC50 for the S-enantiomer is about 2.2 mM); Mus musculus [Dietze 1993b]
- 2.4 mM for (1S,2S)-1,2-epoxy-1-phenyl-1-propane (weak inhibition, IC50 is 2.4 mM, preincubation of enzyme with inhibitor does not influence the inhibitory effect); Mus musculus [Dietze 1991]
- 2.98 mM for trans-1-phenylpropylene oxide (IC50 for the R-enantiomer 2.98 mM); Mus musculus [Dietze 1993b]
- 3.47 mM for trans-1-phenylpropylene oxide (IC50 for the S-enantiomer is 3.47 mM); Mus musculus [Dietze 1993b]
- 3.9 mM for trans-(2R,3R)-3-phenylglycidol (IC50 for the R-enantiomer is about 3.9 mM); Mus musculus [Dietze 1993b]
- 4.24 mM for trans-3-(4-nitrophenyl)glycidol (IC50 for the R-enantiomer 4.24 mM); Mus musculus [Dietze 1993b]

References:
[Morisseau 2000] Morisseau, C.; Beetham, J.K.; Pinot, F.; Debernard, S.; Newman, J.W.; Hammock, B.D. Cress and potato soluble epoxide hydrolases: purification, biochemical characterization, and comparison to mammalian enzymes (2000), Arch. Biochem. Biophys., 378, 321-332.
[Morisseau 1998] Morisseau, C.; Du, G.; Newman, J.W.; Hammock, B.D. Mechanism of mammalian soluble epoxide hydrolase inhibition by chalcone oxide derivatives (1998), Arch. Biochem. Biophys., 356, 214-228.
[Dietze 1991] Dietze, E.C.; Kuwano, E.; Casa, J.; Hammock, B.D. Inhibition of cytosolic epoxide hydrolase by trans-3-phenylglycidols (1991), Biochem. Pharmacol., 42, 1163-1175.
[Tran 2005] Tran, K.L.; Aronov, P.A.; Tanaka, H.; Newman, J.W.; Hammock, B.D.; Morisseau, C. Lipid sulfates and sulfonates are allosteric competitive inhibitors of the N-terminal phosphatase activity of the mammalian soluble poxide hydrolase (2005), Biochemistry, 44, 12179-12187.
[Dietze 1993b] Dietze, E.D.; Kuwano, E.; Hammock, B.D. The interaction of cytosolic epoxide hydrolase with chiral epoxides (1993), Int. J. Biochem., 25, 43-52.
[Wolf 2006] Wolf, N.M.; Morisseau, C.; Jones, P.D.; Hock, B.; Hammock, B.D. Development of a high-throughput screen for soluble epoxide hydrolase inhibition (2006), Anal. Biochem., 355, 71-80.
[Anandan 2009] Anandan, S.K.; Do, Z.N.; Webb, H.K.; Patel, D.V.; Gless, R.D. Non-urea functionality as the primary pharmacophore in soluble epoxide hydrolase inhibitors (2009), Bioorg. Med. Chem. Lett., 19, 1066-1070.
[Harris 2008] Harris, T.R.; Aronov, P.A.; Hammock, B.D. Soluble epoxide hydrolase homologs in Strongylocentrotus purpuratus suggest a gene duplication event and subsequent divergence (2008), DNA Cell Biol., 27, 467-477.
[Shen 2009c] Shen, H.C.; Ding, F.X.; Deng, Q.; Xu, S.; Tong, X.; Zhang, X.; Chen, Y.; Zhou, G.; Pai, L.Y.; Alonso-Galicia, M.; Roy, S.; Zhang, B.; Tata, J.R.; Berger, J.P.; Colletti, S.L. A strategy of employing aminoheterocycles as amide mimics to identify novel, potent and bioavailable soluble epoxide hydrolase inhibitors (2009), Bioorg. Med. Chem. Lett., 19, 5716-5721.
[Eldrup 2010] Eldrup, A.B.; Soleymanzadeh, F.; Farrow, N.A.; Kukulka, A.; De Lombaert, S. Optimization of piperidyl-ureas as inhibitors of soluble epoxide hydrolase (2010), Bioorg. Med. Chem. Lett., 20, 571-575.
[Shen 2009d] Shen, H.; Ding, F.; Wang, S.; Deng, Q.; Zhang, X.; Chen, Y.; Zhou, G.; Xu, S.; Chen, H.; Tong, X.; Tong, V.; Mitra, K.; Kumar, S.; Tsai, C.; Stevenson, A.; Pai, L.; Alonso-Galicia, M.; Chen, X.; Soisson, S.; Roy, S.; Zhang, B.; Tata, J.; Berger, J.; Colle Discovery of a highly potent, selective, and bioavailable soluble epoxide hydrolase inhibitor with excellent ex vivo target engagement (2009), J. Med. Chem., 52, 5009-5012.
[Eldrup 2009] Eldrup, A.B.; Soleymanzadeh, F.; Taylor, S.J.; Muegge, I.; Farrow, N.A.; Joseph, D.; McKellop, K.; Man, C.C.; Kukulka, A.; De Lombaert, S. Structure-based optimization of arylamides as inhibitors of soluble epoxide hydrolase (2009), J. Med. Chem., 52, 5880-5895.
[Pecic 2013] Pecic, S.; Pakhomova, S.; Newcomer, M.E.; Morisseau, C.; Hammock, B.D.; Zhu, Z.; Rinderspacher, A.; Deng, S.X. Synthesis and structure-activity relationship of piperidine-derived non-urea soluble epoxide hydrolase inhibitors (2013), Bioorg. Med. Chem. Lett., 23, 417-421.
[Kim 2014] Kim, I.H.; Lee, I.H.; Nishiwaki, H.; Hammock, B.D.; Nishi, K. Structure-activity relationships of substituted oxyoxalamides as inhibitors of the human soluble epoxide hydrolase (2014), Bioorg. Med. Chem., 22, 1163-1175.
[Amano 2014] Amano, Y.; Yamaguchi, T.; Tanabe, E. Structural insights into binding of inhibitors to soluble epoxide hydrolase gained by fragment screening and X-ray crystallography (2014), Bioorg. Med. Chem., 22, 2427-2434.
[la Buscato 2012] la Buscato, E.; Bloecher, R.; Lamers, C.; Klingler, F.M.; Hahn, S.; Steinhilber, D.; Schubert-Zsilavecz, M.; Proschak, E. Design and synthesis of dual modulators of soluble epoxide hydrolase and peroxisome proliferator-activated receptors (2012), J. Med. Chem., 55, 10771-10775.
[Burmistrov 2018] Burmistrov, V.; Morisseau, C.; Harris, T.R.; Butov, G.; Hammock, B.D. Effects of adamantane alterations on soluble epoxide hydrolase inhibition potency, physical properties and metabolic stability (2018), Bioorg. Chem., 76, 510-527 .
[Amano 2015] Amano, Y.; Tanabe, E.; Yamaguchi, T. Identification of N-ethylmethylamine as a novel scaffold for inhibitors of soluble epoxide hydrolase by crystallographic fragment screening (2015), Bioorg. Med. Chem., 23, 2310-2317 .
[Kim 2018] Kim, J.H.; Cho, I.S.; Ryu, J.; Lee, J.S.; Kang, J.S.; Kang, S.Y.; Kim, Y.H. In vitro and in silico investigation of anthocyanin derivatives as soluble epoxide hydrolase inhibitors (2018), Int. J. Biol. Macromol., 112, 961-967 .
[Liu 2019] Liu, Z.B.; Sun, C.P.; Xu, J.X.; Morisseau, C.; Hammock, B.D.; Qiu, F. Phytochemical constituents from Scutellaria baicalensis in soluble epoxide hydrolase inhibition kinetics and interaction mechanism merged with simulations (2019), Int. J. Biol. Macromol., 133, 1187-1193 .
[Bloecher 2016] Bloecher, R.; Lamers, C.; Wittmann, S.K.; Merk, D.; Hartmann, M.; Weizel, L.; Diehl, O.; Brueggerhoff, A.; Boss, M.; Kaiser, A.; Schader, T.; Goebel, T.; Grundmann, M.; Angioni, C.; Heering, J.; Geisslinger, G.; Wurglics, M.; Kostenis, E.; Bruene, B.; Steinhilber, D.; Schubert-Zsilavecz, M.; Kahn, K.a.h.n.t. N-Benzylbenzamides a novel merged scaffold for orally available dual soluble epoxide hydrolase/peroxisome proliferator-activated receptor gamma modulators (2016), J. Med. Chem., 59, 61-81 .
[Li 2020] Li, H.X.; Heo, M.; Go, Y.; Kim, Y.S.; Kim, Y.H.; Yang, S.Y.; Li, W. Coumarin and moracin derivatives from mulberry leaves (Morus alba L.) with soluble epoxide hydrolase inhibitory activity (2020), Molecules, 25, 3967.